Reaction: 1,2-Diacyl-sn-glycerol(14:0/18:3(9Z,12Z,15Z)) + CDP-ethanolamine = Phosphatidylethanolamine(14:0/18:3(9Z,12Z,15Z)) + CMP
Not balanced or not checked.

The same reaction in each source database:
- BiGG: CMP C9H12N3O8P + H+ + Phosphatidylethanolamine(14:0/18:3(9Z,12Z,15Z)) = CDPethanolamine C11H19N4O11P2 + 1,2-Diacyl-sn-glycerol(14:0/18:3(9Z,12Z,15Z))

Names: CDP-ethanolamine: diacylglycerol ethanolamine phosphotransferase (14:0/18:3(9Z,12Z,15Z))

Source identifiers: BiGG ETHAPT_MYRS_ALNA_c
MetaNetX MNXR156242
